Type: protein
Organism: Homo sapiens

Curated causal relations that act on it:
- ZBTB16 (Zinc finger and BTB domain-containing protein 16) increases the expression of [this protein] by transcriptional regulation.
  Evidence (PMID 19523849; Homo sapiens, ACHN cell): Promoter regions from the PLZF-regulated transcripts [this protein] and Ifit2 were fused to luciferase and activity was measured after IFN treatment. Overexpression of PLZF in RCC1 or ACHN cells produced a dose-dependent induction of the reporter promoters.

Regulated entity: RSAD2
Identifier: Q8WXG1
Protein name: S-adenosylmethionine-dependent nucleotide dehydratase RSAD2